MNXR104744: ABC bile acid transporter

Reaction: taurocholate (MNXM1104296) [side 1] + H(+) (MNXM1) [side 2] + ADP (MNXM40333) [side 2] + phosphate (MNXM9) [side 2] = taurocholate (MNXM1104296) [side 2] + ATP (MNXM3) [side 2] + H2O (WATER) [side 2]
Mass and charge balanced. Transport between compartments.
Compounds:
- taurocholate (MNXM1104296; chebi:36257), C26H44NO7S, charge -1, SMILES C[C@H](CCC(=O)NCCS(=O)(=O)[O-])[C@H]1CC[C@H]2[C@@H]3[C@H](O)C[C@@H]4C[C@H](O)CC[C@]4(C)[C@H]3C[C@H](O)[C@]12C
- H(+) (MNXM1; mnx:PROTON), H, charge 1, SMILES [H+]
- ADP (MNXM40333; chebi:456216), C10H12N5O10P2, charge -3, SMILES NC1=NC=NC2=C1N=CN2[C@@H]1O[C@H](COP(=O)([O-])OP(=O)([O-])[O-])[C@@H](O)[C@H]1O
- phosphate (MNXM9; chebi:43474), HO4P, charge -2, SMILES [H]OP(=O)([O-])[O-]
- ATP (MNXM3; chebi:30616), C10H12N5O13P3, charge -4, SMILES NC1=NC=NC2=C1N=CN2[C@@H]1O[C@H](COP(=O)([O-])OP(=O)([O-])OP(=O)([O-])[O-])[C@@H](O)[C@H]1O
- H2O (WATER; mnx:WATER), H2O, charge 0, SMILES [H]O[H]

The same reaction in each source database:
- BiGG TCHOLAt3 (ABC bile acid transporter): ADP C10H12N5O10P2 [cytosol] + H+ [cytosol] + Phosphate [cytosol] + Taurocholic acid C26H45NO7S [extracellular] = ATP C10H12N5O13P3 [cytosol] + H2O H2O [cytosol] + Taurocholic acid C26H45NO7S [cytosol]
- BiGG r1017 (Vesicular transport): ADP C10H12N5O10P2 [peroxisome] + H+ [peroxisome] + Phosphate [peroxisome] + Taurocholic acid C26H45NO7S [extracellular] = ATP C10H12N5O13P3 [peroxisome] + H2O H2O [peroxisome] + Taurocholic acid C26H45NO7S [peroxisome]
- VMH TCHOLAt3: Water [cytosol] + ATP [cytosol] + taurocholate [cytosol] => h [cytosol] + ADP [cytosol] + hydrogenphosphate [cytosol] + taurocholate [extracellular]
- VMH r1017: Water [peroxisome] + ATP [peroxisome] + taurocholate [peroxisome] => h [peroxisome] + ADP [peroxisome] + hydrogenphosphate [peroxisome] + taurocholate [extracellular]
